Brinp2, Brinp3 mouse PMID:27826231
GO-CAM causal activity model. Organism: Mus musculus.
Gene products: Brinp2, Brinp3

Activities:
1. activity of Brinp2 [mutant phenotype: PMID 27826231]
   is causally upstream of or within nervous system development [mutant phenotype: PMID 27826231]

2. activity of Brinp3 [mutant phenotype: PMID 27826231]
   is causally upstream of or within nervous system development [mutant phenotype: PMID 27826231]

3. activity of Brinp2 [mutant phenotype: PMID 27826231]
   is causally upstream of or within behavior [mutant phenotype: PMID 27826231]

4. activity of Brinp3 [mutant phenotype: PMID 27826231]
   is causally upstream of or within behavior [mutant phenotype: PMID 27826231]

5. activity of Brinp3 [mutant phenotype: PMID 27826231]
   is causally upstream of or within social behavior [mutant phenotype: PMID 27826231]

6. activity of Brinp3 [mutant phenotype: PMID 27826231]
   is causally upstream of or within exploration behavior [mutant phenotype: PMID 27826231]

7. activity of Brinp2 [mutant phenotype: PMID 27826231]
   is causally upstream of or within multicellular organism growth [mutant phenotype: PMID 27826231]

8. activity of Brinp3 [mutant phenotype: PMID 27826231]
   is causally upstream of or within multicellular organism growth [mutant phenotype: PMID 27826231]

9. activity of Brinp2 [mutant phenotype: PMID 27826231]
   is causally upstream of or within locomotion [mutant phenotype: PMID 27826231]